MNXR129668: serine-type D-Ala-D-Ala carboxypeptidase

Reaction: D-alanine (MNXM1105731) + Acetyl-L-Ala-D-Glu-L-Lys(Ac)-D-Ala (MNXM166860) = Acetyl-L-Ala-D-Glu-L-Lys(Ac)-D-Ala-D-Ala (MNXM166861) + H2O (WATER)
Not balanced or not checked.
Compounds:
- D-alanine (MNXM1105731; chebi:57416), C3H7NO2, charge 0, SMILES C[C@@H]([NH3+])C(=O)[O-]
- Acetyl-L-Ala-D-Glu-L-Lys(Ac)-D-Ala (MNXM166860; sabiorkM:25287)
- Acetyl-L-Ala-D-Glu-L-Lys(Ac)-D-Ala-D-Ala (MNXM166861; sabiorkM:25288)
- H2O (WATER; mnx:WATER), H2O, charge 0, SMILES [H]O[H]
EC numbers: 3.4.16.4 (serine-type D-Ala-D-Ala carboxypeptidase)

The same reaction in each source database:
- SABIO-RK 10382: H2O + Acetyl-L-Ala-D-Glu-L-Lys(Ac)-D-Ala-D-Ala = D-Alanine + Acetyl-L-Ala-D-Glu-L-Lys(Ac)-D-Ala
